EC 6.3.4.20: 7-cyano-7-deazaguanine synthase (part 1 of 2)

Reaction catalysed:
- 7-carboxy-7-carbaguanine + NH4(+) + 2 ATP = 7-cyano-7-carbaguanine + 2 AMP + 2 diphosphate + 2 H(+)
Other names: 7-cyano-7-carbaguanine synthase; preQ0 synthase
Comments:
- Binds Zn(2+).
- The enzyme is found in bacteria and archaea.
Class: Ligases (EC 6.-.-.-) > Forming carbon-nitrogen bonds (EC 6.3.-.-) > Other carbon--nitrogen ligases (EC 6.3.4.-)
Rhea reactions: 7-carboxy-7-carbaguanine + NH4(+) + 2 ATP = 7-cyano-7-carbaguanine + 2 AMP + 2 diphosphate + 2 H(+) (RHEA:27982)
Cofactors recorded on its proteins: Zn(2+) (519)
Pathways recorded on its proteins:
- Purine metabolism; 7-cyano-7-deazaguanine biosynthesis (520)

Swiss-Prot proteins (520 in 513 organisms):
- Acaryochloris marina (strain MBIC 11017): queC (B0C253)
- Acetivibrio thermocellus (strain ATCC 27405 / DSM 1237 / JCM 9322 / NBRC 103400 / NCIMB 10682 / NRRL B-4536 / VPI 7372) (Clostridium thermocellum): queC (A3DK21)
- Acidobacterium capsulatum (strain ATCC 51196 / DSM 11244 / BCRC 80197 / JCM 7670 / NBRC 15755 / NCIMB 13165 / 161): queC (C1F844)
- Acidovorax ebreus (strain TPSY) (Diaphorobacter sp. (strain TPSY)): queC (B9MBJ3)
- Acidovorax sp. (strain JS42): queC (A1W9G0)
- Acinetobacter baylyi (strain ATCC 33305 / BD413 / ADP1): queC (Q6F9A3)
- Actinobacillus pleuropneumoniae serotype 3 (strain JL03): queC (B0BQ32)
- Actinobacillus pleuropneumoniae serotype 5b (strain L20): queC (A3N1A3)
- Actinobacillus pleuropneumoniae serotype 7 (strain AP76): queC (B3H1X8)
- Actinobacillus succinogenes (strain ATCC 55618 / DSM 22257 / CCUG 43843 / 130Z): queC (A6VQW6)
- Aeromonas hydrophila subsp. hydrophila (strain ATCC 7966 / DSM 30187 / BCRC 13018 / CCUG 14551 / JCM 1027 / KCTC 2358 / NCIMB 9240 / NCTC 8049): queC (A0KJA0)
- Aeromonas salmonicida (strain A449): queC (A4SLT2)
- Aeropyrum pernix (strain ATCC 700893 / DSM 11879 / JCM 9820 / NBRC 100138 / K1): queC (Q9YBY0)
- Agrobacterium fabrum (strain C58 / ATCC 33970) (Agrobacterium tumefaciens (strain C58)): queC (Q8UAM7)
- Albidiferax ferrireducens (strain ATCC BAA-621 / DSM 15236 / T118) (Rhodoferax ferrireducens): queC (Q220R7)
- Alcanivorax borkumensis (strain ATCC 700651 / DSM 11573 / NCIMB 13689 / SK2): queC (Q0VRI8)
- Aliarcobacter butzleri (strain RM4018) (Arcobacter butzleri): queC (A8EWF5)
- Aliivibrio fischeri (strain ATCC 700601 / ES114) (Vibrio fischeri): queC (Q5E4H1)
- Aliivibrio fischeri (strain MJ11) (Vibrio fischeri): queC (B5FF08)
- Aliivibrio salmonicida (strain LFI1238) (Vibrio salmonicida (strain LFI1238)): queC (B6EH68)
- Alkalilimnicola ehrlichii (strain ATCC BAA-1101 / DSM 17681 / MLHE-1): queC (Q0A550)
- Alteromonas mediterranea (strain DSM 17117 / CIP 110805 / LMG 28347 / Deep ecotype): queC (B4RTX3)
- Anaeromyxobacter dehalogenans (strain 2CP-C): queC (Q2IG55)
- Anaeromyxobacter sp. (strain Fw109-5): queC (A7HHA2)
- Anoxybacillus flavithermus (strain DSM 21510 / WK1): queC (B7GLA4)
- Aquifex aeolicus (strain VF5): queC (O67003)
- Archaeoglobus fulgidus (strain ATCC 49558 / DSM 4304 / JCM 9628 / NBRC 100126 / VC-16): queC (O29807)
- Aromatoleum aromaticum (strain DSM 19018 / LMG 30748 / EbN1) (Azoarcus sp. (strain EbN1)): queC (Q5P4Z2)
- Azoarcus olearius: queC (A1K2H5)
- Azorhizobium caulinodans (strain ATCC 43989 / DSM 5975 / JCM 20966 / LMG 6465 / NBRC 14845 / NCIMB 13405 / ORS 571): queC (A8IMX7)
- Azotobacter vinelandii (strain DJ / ATCC BAA-1303): queC (C1DRE9)
- Bacillus anthracis: queC (Q81TC7)
- Bacillus anthracis (strain A0248): queC (C3P4F6)
- Bacillus anthracis (strain CDC 684 / NRRL 3495): queC (C3LAL0)
- Bacillus cereus (strain 03BB102): queC (C1EM49)
- Bacillus cereus (strain AH187): queC (B7HK63)
- Bacillus cereus (strain AH820): queC (B7JFS4)
- Bacillus cereus (strain ATCC 10987 / NRS 248): queC (Q73BG0)
- Bacillus cereus (strain ATCC 14579 / DSM 31 / CCUG 7414 / JCM 2152 / NBRC 15305 / NCIMB 9373 / NCTC 2599 / NRRL B-3711): queC (Q81G69)
- Bacillus cereus (strain B4264): queC (B7HH96)
- Bacillus cereus (strain G9842): queC (B7IN35)
- Bacillus cereus (strain Q1): queC (B9IUT0)
- Bacillus cereus (strain ZK / E33L): queC (Q63E31)
- Bacillus cytotoxicus (strain DSM 22905 / CIP 110041 / 391-98 / NVH 391-98): queC (A7GMN2)
- Bacillus licheniformis (strain ATCC 14580 / DSM 13 / JCM 2505 / CCUG 7422 / NBRC 12200 / NCIMB 9375 / NCTC 10341 / NRRL NRS-1264 / Gibson 46): queC (Q65KI6)
- Bacillus mycoides (strain KBAB4) (Bacillus weihenstephanensis): queC (A9VKR8)
- Bacillus pumilus (strain SAFR-032): queC (A8FCH9)
- Bacillus subtilis (strain 168): queC (O31675)
- Bacillus thuringiensis (strain Al Hakam): queC (A0RBG1)
- Bacillus thuringiensis subsp. konkukian (strain 97-27): queC (Q6HLK6)
- Bacillus velezensis (strain DSM 23117 / BGSC 10A6 / LMG 26770 / FZB42) (Bacillus amyloliquefaciens subsp. plantarum): queC (A7Z3Y6)
- Bacteroides fragilis (strain ATCC 25285 / DSM 2151 / CCUG 4856 / JCM 11019 / LMG 10263 / NCTC 9343 / Onslow / VPI 2553 / EN-2): queC (Q5LFI6)
- Bacteroides fragilis (strain YCH46): queC (Q64WB0)
- Bacteroides thetaiotaomicron (strain ATCC 29148 / DSM 2079 / JCM 5827 / CCUG 10774 / NCTC 10582 / VPI-5482 / E50): queC (Q8A7F8)
- Baumannia cicadellinicola subsp. Homalodisca coagulata: queC (Q1LTK2)
- Bdellovibrio bacteriovorus (strain ATCC 15356 / DSM 50701 / NCIMB 9529 / HD100): queC (Q6MKZ5)
- Bordetella avium (strain 197N): queC (Q2KZT1)
- Bordetella bronchiseptica (strain ATCC BAA-588 / NCTC 13252 / RB50) (Alcaligenes bronchisepticus): queC (Q7WQB2)
- Bordetella parapertussis (strain 12822 / ATCC BAA-587 / NCTC 13253): queC (Q7WCA8)
- Bordetella pertussis (strain Tohama I / ATCC BAA-589 / NCTC 13251): queC (Q7W0D1)
- Bradyrhizobium diazoefficiens (strain JCM 10833 / BCRC 13528 / IAM 13628 / NBRC 14792 / USDA 110): queC (Q89LP8)
- Bradyrhizobium sp. (strain BTAi1 / ATCC BAA-1182): queC (A5EJ03)
- Bradyrhizobium sp. (strain ORS 278): queC (A4YUN8)
- Brucella abortus (strain 2308): queC (Q2YR96)
- Brucella abortus (strain S19): queC (B2S8M9)
- Brucella abortus biovar 1 (strain 9-941): queC (Q57AT2)
- Brucella anthropi (strain ATCC 49188 / DSM 6882 / CCUG 24695 / JCM 21032 / LMG 3331 / NBRC 15819 / NCTC 12168 / Alc 37) (Ochrobactrum anthropi): queC (A6WXM7)
- Brucella canis (strain ATCC 23365 / NCTC 10854 / RM-666): queC (A9M959)
- Brucella melitensis biotype 1 (strain ATCC 23456 / CCUG 17765 / NCTC 10094 / 16M): queC (Q8YJI8)
- Brucella melitensis biotype 2 (strain ATCC 23457): queC (C0RFL5)
- Brucella ovis (strain ATCC 25840 / 63/290 / NCTC 10512): queC (A5VSU2)
- Brucella suis (strain ATCC 23445 / NCTC 10510): queC (B0CIX5)
- Brucella suis biovar 1 (strain 1330): queC (Q8FYB3)
- Buchnera aphidicola subsp. Schizaphis graminum (strain Sg): queC (Q8K986)
- Burkholderia ambifaria (strain ATCC BAA-244 / DSM 16087 / CCUG 44356 / LMG 19182 / AMMD) (Burkholderia cepacia (strain AMMD)): queC (Q0BAU3)
- Burkholderia ambifaria (strain MC40-6): queC (B1YPW9)
- Burkholderia cenocepacia (strain ATCC BAA-245 / DSM 16553 / LMG 16656 / NCTC 13227 / J2315 / CF5610) (Burkholderia cepacia (strain J2315)): queC (B4E7W5)
- Burkholderia cenocepacia (strain HI2424): queC (A0KBJ0)
- Burkholderia lata (strain ATCC 17760 / DSM 23089 / LMG 22485 / NCIMB 9086 / R18194 / 383): queC (Q39BV2)
- Burkholderia mallei (strain ATCC 23344): queC (Q62MS6)
- Burkholderia mallei (strain NCTC 10229): queC (A2S8H7)
- Burkholderia mallei (strain NCTC 10247): queC (A3MNQ3)
- Burkholderia mallei (strain SAVP1): queC (A1V788)
- Burkholderia multivorans (strain ATCC 17616 / 249): queC (A9AC62)
- Burkholderia orbicola (strain AU 1054): queC (Q1BSK1)
- Burkholderia orbicola (strain MC0-3): queC (B1K0I8)
- Burkholderia pseudomallei (strain 1106a): queC (A3NQ33)
- Burkholderia pseudomallei (strain 1710b): queC (Q3JXD3)
- Burkholderia pseudomallei (strain 668): queC (A3N4E3)
- Burkholderia pseudomallei (strain K96243): queC (Q63YL0)
- Burkholderia thailandensis (strain ATCC 700388 / DSM 13276 / CCUG 48851 / CIP 106301 / E264): queC (Q2T2A4)
- Burkholderia vietnamiensis (strain G4 / LMG 22486) (Burkholderia cepacia (strain R1808)): queC (A4JIU1)
- Caldicellulosiruptor bescii (strain ATCC BAA-1888 / DSM 6725 / KCTC 15123 / Z-1320) (Anaerocellum thermophilum): queC (B9MMB0)
- Caldicellulosiruptor saccharolyticus (strain ATCC 43494 / DSM 8903 / Tp8T 6331): queC (A4XFR8)
- Campylobacter concisus (strain 13826): queC (A7ZCA8)
- Campylobacter curvus (strain 525.92): queC (A7GXH1)
- Campylobacter fetus subsp. fetus (strain 82-40): queC (A0RM81)
- Campylobacter hominis (strain ATCC BAA-381 / DSM 21671 / CCUG 45161 / LMG 19568 / NCTC 13146 / CH001A): queC (A7I1D0)
- Campylobacter jejuni (strain RM1221): queC (Q5HXE2)
- Campylobacter jejuni subsp. doylei (strain ATCC BAA-1458 / RM4099 / 269.97): queC (A7H1A8)
- Campylobacter jejuni subsp. jejuni serotype O:2 (strain ATCC 700819 / NCTC 11168): queC (P0C634)
- Campylobacter jejuni subsp. jejuni serotype O:23/36 (strain 81-176): queC (A1VX95)
- Campylobacter jejuni subsp. jejuni serotype O:6 (strain 81116 / NCTC 11828): queC (A8FJH9)
- Carboxydothermus hydrogenoformans (strain ATCC BAA-161 / DSM 6008 / Z-2901): queC (Q3ADI5)
- Caulobacter sp. (strain K31): queC (B0SX50)
- Caulobacter vibrioides (strain ATCC 19089 / CIP 103742 / CB 15) (Caulobacter crescentus): queC (Q9A3P2)
- Caulobacter vibrioides (strain NA1000 / CB15N) (Caulobacter crescentus): queC (B8H3X3)
- Cellvibrio japonicus (strain Ueda107) (Pseudomonas fluorescens subsp. cellulosa): queC (B3PC22)
- Chelativorans sp. (strain BNC1): queC (Q11B05)
- Chlorobaculum parvum (strain DSM 263 / NCIMB 8327) (Chlorobium vibrioforme subsp. thiosulfatophilum): queC (B3QPB3)
- Chlorobaculum tepidum (strain ATCC 49652 / DSM 12025 / NBRC 103806 / TLS) (Chlorobium tepidum): queC (Q8KF00)
- Chlorobium chlorochromatii (strain CaD3): queC (Q3AR02)
- Chlorobium limicola (strain DSM 245 / NBRC 103803 / 6330): queC (B3EGF5)
- Chlorobium luteolum (strain DSM 273 / BCRC 81028 / 2530) (Pelodictyon luteolum): queC (Q3B5F4)
- Chlorobium phaeobacteroides (strain BS1): queC (B3ENV8)
- Chlorobium phaeobacteroides (strain DSM 266 / SMG 266 / 2430): queC (A1BHS4)
- Chlorobium phaeovibrioides (strain DSM 265 / 1930) (Prosthecochloris vibrioformis (strain DSM 265)): queC (A4SDQ0)
- Chloroherpeton thalassium (strain ATCC 35110 / GB-78): queC (B3QS09)
- Chromobacterium violaceum (strain ATCC 12472 / DSM 30191 / JCM 1249 / CCUG 213 / NBRC 12614 / NCIMB 9131 / NCTC 9757 / MK): queC (Q7NSB9)
- Chromohalobacter israelensis (strain ATCC BAA-138 / DSM 3043 / CIP 106854 / NCIMB 13768 / 1H11) (Chromohalobacter salexigens): queC (Q1QVW9)
- Citrifermentans bemidjiense (strain ATCC BAA-1014 / DSM 16622 / JCM 12645 / Bem) (Geobacter bemidjiensis): queC (B5EDQ7)
- Citrobacter koseri (strain ATCC BAA-895 / CDC 4225-83 / SGSC4696): queC (A8AK09)
- Clostridium acetobutylicum (strain ATCC 824 / DSM 792 / JCM 1419 / IAM 19013 / LMG 5710 / NBRC 13948 / NRRL B-527 / VKM B-1787 / 2291 / W): queC (Q97D53)
- Clostridium beijerinckii (strain ATCC 51743 / NCIMB 8052) (Clostridium acetobutylicum): queC (A6LWG7)
- Clostridium botulinum (strain 657 / Type Ba4): queC (C3KVW4)
- Clostridium botulinum (strain ATCC 19397 / Type A): queC (A7FU68)
- Clostridium botulinum (strain Hall / ATCC 3502 / NCTC 13319 / Type A): queC (A5I232)
- Clostridium botulinum (strain Kyoto / Type A2): queC (C1FN27)
- Clostridium botulinum (strain Langeland / NCTC 10281 / Type F): queC (A7GDP2)
- Clostridium botulinum (strain Loch Maree / Type A3): queC (B1L1S2)
- Clostridium botulinum (strain Okra / Type B1): queC (B1IL95)
- Clostridium kluyveri (strain ATCC 8527 / DSM 555 / NBRC 12016 / NCIMB 10680 / K1): queC (A5N597)
- Clostridium kluyveri (strain NBRC 12016): queC (B9DYU5)
- Clostridium novyi (strain NT): queC (A0Q1F7)
- Colwellia psychrerythraea (strain 34H / ATCC BAA-681) (Vibrio psychroerythus): queC1 (Q480C9), queC2 (Q47ZY2)
- Coxiella burnetii (strain Dugway 5J108-111): queC (A9KDD3)
- Coxiella burnetii (strain RSA 331 / Henzerling II): queC (A9NBS5)
- Coxiella burnetii (strain RSA 493 / Nine Mile phase I): queC (Q83A28)
- Cronobacter sakazakii (strain ATCC BAA-894) (Enterobacter sakazakii): queC (A7MFJ8)
- Cupriavidus metallidurans (strain ATCC 43123 / DSM 2839 / NBRC 102507 / CH34) (Ralstonia metallidurans): queC (Q1LJY1)
- Cupriavidus necator (strain ATCC 17699 / DSM 428 / KCTC 22496 / NCIMB 10442 / H16 / Stanier 337) (Ralstonia eutropha): queC (Q0K7W8)
- Cupriavidus pinatubonensis (strain JMP 134 / LMG 1197) (Cupriavidus necator (strain JMP 134)): queC (Q474K5)
- Cupriavidus taiwanensis (strain DSM 17343 / BCRC 17206 / CCUG 44338 / CIP 107171 / LMG 19424 / R1) (Ralstonia taiwanensis (strain LMG 19424)): queC (B3R5T4)
- Cyanothece sp. (strain PCC 7425 / ATCC 29141): queC (B8HQ99)
- Dechloromonas aromatica (strain RCB): queC (Q478G3)
- Desulfatibacillum aliphaticivorans: queC (B8FMW6)
- Desulfitobacterium hafniense (strain DSM 10664 / DCB-2): queC (B8G1I4)
- Desulfitobacterium hafniense (strain Y51): queC1 (Q24ZT5), queC2 (Q24VU8)
- Desulforamulus reducens (strain ATCC BAA-1160 / DSM 100696 / MI-1) (Desulfotomaculum reducens): queC (A4J5C7)
- Desulforudis audaxviator (strain MP104C): queC (B1I3W2)
- Desulfotalea psychrophila (strain LSv54 / DSM 12343): queC (Q6ARX9)
- Ectopseudomonas mendocina (strain ymp) (Pseudomonas mendocina): queC (A4XRT0)
- Edwardsiella ictaluri (strain 93-146): queC (C5BCK3)
- Enterobacter sp. (strain 638): queC (A4W7B5)
- Erwinia tasmaniensis (strain DSM 17950 / CFBP 7177 / CIP 109463 / NCPPB 4357 / Et1/99): queC (B2VIU4)
- Erythrobacter litoralis (strain HTCC2594): queC (Q2N612)
- Escherichia coli (strain 55989 / EAEC): queC (B7L681)
- Escherichia coli (strain ATCC 8739 / DSM 1576 / NBRC 3972 / NCIMB 8545 / WDCM 00012 / Crooks): queC (B1J004)
- Escherichia coli (strain K12 / DH10B): queC (B1XFN2)
- Escherichia coli (strain K12 / MC4100 / BW2952): queC (C4ZTK1)
- Escherichia coli (strain K12): queC (P77756)
- Escherichia coli (strain SE11): queC (B6HZQ1)
- Escherichia coli (strain SMS-3-5 / SECEC): queC (B1LJK1)
- Escherichia coli (strain UTI89 / UPEC): queC (Q1RF91)
- Escherichia coli O127:H6 (strain E2348/69 / EPEC): queC (B7UJR7)
- Escherichia coli O139:H28 (strain E24377A / ETEC): queC (A7ZIK2)
- Escherichia coli O157:H7: queC (Q8XE52)
- Escherichia coli O157:H7 (strain EC4115 / EHEC): queC (B5Z3V1)
- Escherichia coli O17:K52:H18 (strain UMN026 / ExPEC): queC (B7N8Z8)
- Escherichia coli O1:K1 / APEC: queC (A1A8B3)
- Escherichia coli O45:K1 (strain S88 / ExPEC): queC (B7MDA3)
- Escherichia coli O6:H1 (strain CFT073 / ATCC 700928 / UPEC): queC (Q8FKA4)
- Escherichia coli O6:K15:H31 (strain 536 / UPEC): queC (Q0TKJ7)
- Escherichia coli O7:K1 (strain IAI39 / ExPEC): queC (B7NJ50)
- Escherichia coli O8 (strain IAI1): queC (B7M3T7)
- Escherichia coli O81 (strain ED1a): queC (B7MQG0)
- Escherichia coli O9:H4 (strain HS): queC (A7ZXA2)
- Escherichia fergusonii (strain ATCC 35469 / DSM 13698 / CCUG 18766 / IAM 14443 / JCM 21226 / LMG 7866 / NBRC 102419 / NCTC 12128 / CDC 0568-73): queC (B7LMD5)
- Exiguobacterium artemiae (strain DSM 17290 / CCUG 55495 / CIP 109462 / JCM 13490 / 255-15) (Exiguobacterium sibiricum): queC (B1YFM6)
- Exiguobacterium sp. (strain ATCC BAA-1283 / AT1b): queC (C4L0V4)
- Frankia casuarinae (strain DSM 45818 / CECT 9043 / HFP020203 / CcI3): queC (Q2J7K8)
- Geobacillus kaustophilus (strain HTA426): queC (Q5L1C0)
- Geobacillus sp. (strain WCH70): queC (C5D7Y2)
- Geobacillus thermodenitrificans (strain NG80-2): queC (A4ILN7)
- Geobacter metallireducens (strain ATCC 53774 / DSM 7210 / GS-15): queC (Q39R35)
- Geobacter sp. (strain M21): queC (C6E7E7)
- Geobacter sulfurreducens (strain ATCC 51573 / DSM 12127 / PCA): queC (Q74FW9)
- Geotalea daltonii (strain DSM 22248 / JCM 15807 / FRC-32) (Geobacter daltonii): queC (B9M0M7)
- Geotalea uraniireducens (strain Rf4) (Geobacter uraniireducens): queC (A5G8S2)
- Gillisella ampelina (strain ATCC BAA-846 / DSM 112012 / S4) (Agrobacterium vitis): queC (B9JS46)
- Glaesserella parasuis serovar 5 (strain SH0165) (Haemophilus parasuis): queC (B8F6L5)
- Gloeobacter violaceus (strain ATCC 29082 / PCC 7421): queC (Q7NCE2)
- Gloeothece citriformis (strain PCC 7424) (Cyanothece sp. (strain PCC 7424)): queC (B7K7J4)
- Gluconacetobacter diazotrophicus (strain ATCC 49037 / DSM 5601 / CCUG 37298 / CIP 103539 / LMG 7603 / PAl5): queC (A9HRF6)
- Gluconobacter oxydans (strain 621H) (Gluconobacter suboxydans): queC (Q5FQR2)
- Granulibacter bethesdensis (strain ATCC BAA-1260 / CGDNIH1): queC (Q0BQ87)
- Haemophilus ducreyi (strain 35000HP / ATCC 700724): queC (Q7VNH6)
- Haemophilus influenzae (strain 86-028NP): queC (Q4QLA8)
- Haemophilus influenzae (strain ATCC 51907 / DSM 11121 / KW20 / Rd): queC (P44124)
- Haemophilus influenzae (strain PittEE): queC (A5UCR9)
- Hahella chejuensis (strain KCTC 2396): queC (Q2S7U9)
- Halalkalibacterium halodurans (strain ATCC BAA-125 / DSM 18197 / FERM 7344 / JCM 9153 / C-125) (Bacillus halodurans): queC (Q9KAP3)
- Haloarcula marismortui (strain ATCC 43049 / DSM 3752 / JCM 8966 / VKM B-1809) (Halobacterium marismortui): queC (Q5V0E6)
- Halobacterium salinarum (strain ATCC 29341 / DSM 671 / R1): queC (B0R9W5)
- Halobacterium salinarum (strain ATCC 700922 / JCM 11081 / NRC-1) (Halobacterium halobium): queC (Q9HHN8)
- Halorhodospira halophila (strain DSM 244 / SL1) (Ectothiorhodospira halophila (strain DSM 244 / SL1)): queC (A1WY18)
- Helicobacter acinonychis (strain Sheeba): queC (Q17XR6)
- Helicobacter pylori (strain ATCC 700392 / 26695) (Campylobacter pylori): queC (O25356)
- Helicobacter pylori (strain DSM 105292 / G27): queC (B5Z711)
- Helicobacter pylori (strain HPAG1): queC (Q1CTN3)
- Helicobacter pylori (strain J99 / ATCC 700824) (Campylobacter pylori J99): queC (Q9ZLJ7)
- Helicobacter pylori (strain P12): queC (B6JLM6)
- Helicobacter pylori (strain Shi470): queC (B2UTI7)
- Herminiimonas arsenicoxydans: queC (A4G964)
- Hydrogenovibrio crunogenus (strain DSM 25203 / XCL-2) (Thiomicrospira crunogena): queC (Q31H76)
- Hyphomonas neptunium (strain ATCC 15444): queC (Q0C4T2)
- Idiomarina loihiensis (strain ATCC BAA-735 / DSM 15497 / L2-TR): queC (Q5QUZ6)
- Janthinobacterium sp. (strain Marseille) (Minibacterium massiliensis): queC (A6T2X9)
- Kineococcus radiotolerans (strain ATCC BAA-149 / DSM 14245 / SRS30216): queC (A6WGA4)
- Klebsiella pneumoniae subsp. pneumoniae (strain ATCC 700721 / MGH 78578): queC (A6T5I7)
- Klebsiella variicola (strain 342) (Klebsiella pneumoniae): queC (B5Y0T5)
- Koribacter versatilis (strain Ellin345): queC (Q1IHK6)
- Laribacter hongkongensis (strain HLHK9): queC (C1D6L0)
- Lawsonia intracellularis (strain PHE/MN1-00): queC (Q1MQ73)
- Legionella pneumophila (strain Corby): queC (A5II59)
- Legionella pneumophila (strain Lens): queC (Q5WSS7)
- Legionella pneumophila (strain Paris): queC (Q5X101)
- Legionella pneumophila subsp. pneumophila (strain Philadelphia 1 / ATCC 33152 / DSM 7513): queC (Q5ZRJ5)
- Leptospira biflexa serovar Patoc (strain Patoc 1 / ATCC 23582 / Paris): queC (B0SK77)
- Leptospira biflexa serovar Patoc (strain Patoc 1 / Ames): queC (B0S9S9)
- Leptospira borgpetersenii serovar Hardjo-bovis (strain JB197): queC (Q04PP1)
- Leptospira borgpetersenii serovar Hardjo-bovis (strain L550): queC (Q055M9)
- Leptospira interrogans serogroup Icterohaemorrhagiae serovar Lai (strain 56601): queC (Q8F964)
- Leptospira interrogans serogroup Icterohaemorrhagiae serovar copenhageni (strain Fiocruz L1-130): queC (Q72VK9)
- Leptothrix cholodnii (strain ATCC 51168 / LMG 8142 / SP-6) (Leptothrix discophora (strain SP-6)): queC (B1Y8J4)
- Lysinibacillus sphaericus (strain C3-41): queC (B1HPF6)
- Magnetococcus marinus (strain ATCC BAA-1437 / JCM 17883 / MC-1): queC (A0L4R8)
- Mannheimia succiniciproducens (strain KCTC 0769BP / MBEL55E): queC (Q65RE8)
- Maricaulis maris (strain MCS10) (Caulobacter maris): queC (Q0ARS7)
- Marinobacter nauticus (strain ATCC 700491 / DSM 11845 / VT8) (Marinobacter aquaeolei): queC (A1TWU4)
- Marinomonas sp. (strain MWYL1): queC (A6VX48)
- Mesorhizobium japonicum (strain LMG 29417 / CECT 9101 / MAFF 303099) (Mesorhizobium loti (strain MAFF 303099)): queC1 (Q98AZ0), queC2 (Q98AM3)
- Methanobrevibacter smithii (strain ATCC 35061 / DSM 861 / OCM 144 / PS): queC (A5ULR3)
- Methanocaldococcus jannaschii (strain ATCC 43067 / DSM 2661 / JAL-1 / JCM 10045 / NBRC 100440) (Methanococcus jannaschii): queC (Q58742)
- Methanococcoides burtonii (strain DSM 6242 / NBRC 107633 / OCM 468 / ACE-M): queC (Q12WI3)
- Methanococcus aeolicus (strain ATCC BAA-1280 / DSM 17508 / OCM 812 / Nankai-3): queC (A6UV33)
- Methanococcus maripaludis (strain C5 / ATCC BAA-1333): queC (A4FZY3)
- Methanococcus maripaludis (strain C6 / ATCC BAA-1332): queC (A9A873)
- Methanococcus maripaludis (strain C7 / ATCC BAA-1331): queC (A6VIL3)
- Methanococcus maripaludis (strain DSM 14266 / JCM 13030 / NBRC 101832 / S2 / LL): queC (Q6M0P3)
